A human disease entry

Genes
PRPS1 (phosphoribosyl pyrophosphate synthetase 1)

Pathways
Pentose phosphate pathway (hsa00030)
Purine metabolism (hsa00230)

Name of this disease: Phosphoribosylpyrophosphate synthetase superactivity
KEGG disease H00196
Category: Inherited metabolic disorder

Phosphoribosylpyrophosphate synthetase superactivity is an X-linked inborn error of metabolism in which increased enzyme activity is associated with hyperuricemia and gout.

Classification
Human diseases in ICD-11 classification > 05 Endocrine, nutritional or metabolic diseases > Metabolic disorders > Inborn errors of metabolism > 5C55  Inborn errors of purine, pyrimidine or nucleotide metabolism

Cross-references
ICD-11: 5C55.0Y
MeSH: C567064
OMIM: 300661

References
Nyhan WL. Disorders of purine and pyrimidine metabolism. Mol Genet Metab 86:25-33 (2005) doi:10.1016/j.ymgme.2005.07.027
Ahmed M et al. Accelerated transcription of PRPS1 in X-linked overactivity of normal human phosphoribosylpyrophosphate synthetase. J Biol Chem 274:7482-8 (1999) doi:10.1074/jbc.274.11.7482
Becker MA et al. Overexpression of the normal phosphoribosylpyrophosphate synthetase 1 isoform underlies catalytic superactivity of human phosphoribosylpyrophosphate synthetase. J Biol Chem 271:19894-9 (1996) PMID:8702702
